tea aroma glycosidic precursor bioactivation (MetaCyc pathway; reactions matched in BKMS-react)

1. linalyl 6-O-(beta-D-xylopyranosyl)-beta-D-glucopyranoside + H2O = linalool + 6-O-(beta-D-xylopyranosyl)-beta-D-glucopyranose
   enzyme: beta-primeverosidase (EC 3.2.1.149)
   note: natural substrates
   ids: MetaCyc RXN-13692; BRENDA BS189649
2. eugenyl beta-primeveroside + H2O = eugenol + primeverose
   enzyme: beta-primeverosidase (EC 3.2.1.149)
   note: natural substrates
   ids: MetaCyc RXN-13695; BRENDA BS189657
3. geranyl 6-O-(beta-D-xylopyranosyl)-beta-D-glucopyranoside + H2O = geraniol + 6-O-(beta-D-xylopyranosyl)-beta-D-glucopyranose
   enzyme: beta-primeverosidase (EC 3.2.1.149)
   note: natural substrates
   ids: MetaCyc RXN-13691; BRENDA BS189658
4. 2-phenylethyl 6-O-(beta-D-xylopyranosyl)-beta-D-glucopyranoside + H2O = 2-phenylethanol + 6-O-(beta-D-xylopyranosyl)-beta-D-glucopyranose
   enzyme: beta-primeverosidase (EC 3.2.1.149); beta-apiosyl-beta-glucosidase (EC 3.2.1.161)
   note: natural substrates
   ids: MetaCyc RXN-13694; BRENDA BS189659
5. benzyl beta-primeveroside + H2O = phenylmethanol + primeverose
   enzyme: beta-primeverosidase (EC 3.2.1.149)
   note: natural substrates
   ids: MetaCyc RXN-13693; BRENDA BS381551
6. benzyl 6-O-beta-D-apiofuranosyl-beta-D-glucopyranoside + H2O = benzyl alcohol + beta-D-apiofuranosyl-(1->6)-D-glucose
   enzyme: beta-primeverosidase (EC 3.2.1.149)
   note: natural substrates
   ids: MetaCyc RXN-13696; BRENDA BS423059
7. linalyl beta-vicianoside + H2O = (RS)-linalool + vicianose
   enzyme: beta-primeverosidase (EC 3.2.1.149)
   note: natural substrates
   ids: MetaCyc RXN-13701
Gene names in square brackets are Swiss-Prot proteins with that EC number.